Taurodeoxycholic Acid
Danio rerio, Comparative Toxicogenomics Database, MeSH D013657

Effects on cell and tissue processes:
- [[chromic chloride results in increased abundance of Chromium] which affects bile acid metabolic process] which results in increased abundance of Taurodeoxycholic Acid, in Embryo, Nonmammalian (PMID 36727205)
- [[Potassium Dichromate results in increased abundance of Chromium] which affects bile acid metabolic process] which results in increased abundance of Taurodeoxycholic Acid, in Embryo, Nonmammalian (PMID 36727205)
- [Cadmium affects metabolic process] which results in decreased abundance of Taurodeoxycholic Acid, in Intestines (PMID 39288879)
- [[Cadmium co-treated with [Polypropylenes results in increased abundance of Microplastics]] affects metabolic process] which results in decreased abundance of Taurodeoxycholic Acid, in Intestines (PMID 39288879)
- [[Cadmium co-treated with [Polyvinyl Chloride results in increased abundance of Microplastics]] affects metabolic process] which results in decreased abundance of Taurodeoxycholic Acid, in Intestines (PMID 39288879)
- [[Polypropylenes results in increased abundance of Microplastics] which affects metabolic process] which results in decreased abundance of Taurodeoxycholic Acid, in Intestines (PMID 39288879)
- [[Polyvinyl Chloride results in increased abundance of Microplastics] which affects metabolic process] which results in decreased abundance of Taurodeoxycholic Acid, in Intestines (PMID 39288879)
